# desmethylxanthohumol 6'-O-methyltransferase
KEGG ortholog K21581
Symbol: OMT1
EC: 2.1.1.338

[Reactions catalysed]
Desmethylxanthohumol + S-Adenosyl-L-methionine <=> Xanthohumol + S-Adenosyl-L-homocysteine (R08004)

[Pathways]
Flavonoid biosynthesis (map00941)

[Functional classification]
Enzymes > 2. Transferases > 2.1  Transferring one-carbon groups > 2.1.1  Methyltransferases > 2.1.1.338  desmethylxanthohumol 6'-O-methyltransferase

[References]
Nagel J et al. EST analysis of hop glandular trichomes identifies an O-methyltransferase that catalyzes the biosynthesis of xanthohumol. Plant Cell 20:186-200 (2008) doi:10.1105/tpc.107.055178
